A compound

Properties:
  Formula: C20H35N3
  Exact mass: 317.2831
  Mol weight: 317.51

The compound described above: (-)-Ormosanine
KEGG compound C10777

Cross-references:
  CAS: 5001-21-8
  PubChem: 12960
  KNApSAcK: C00002230
  NIKKAJI: J14.565C
